ETV3: innate immunity interactions
Curated in InnateDB. Organism: Homo sapiens.

APP interacts with ETV3 (physical association). protein array, PMID 21832049